Organism: Candida albicans (Yeast)

Member: Transketolase 1, gene TKT1, UniProt O94039, EC 2.2.1.1
  D-sedoheptulose 7-phosphate + D-glyceraldehyde 3-phosphate = aldehydo-D-ribose 5-phosphate + D-xylulose 5-phosphate [RHEA:10508]
  Cofactors: Mg(2+), Ca(2+), Mn(2+), Co(2+), thiamine diphosphate
  Function: Catalyzes the transfer of a two-carbon ketol group from a ketose donor to an aldose acceptor, via a covalent intermediate with the cofactor thiamine pyrophosphate (By similarity). Thus, catalyzes the reversible transfer of a two-carbon ketol group from sedoheptulose-7-phosphate to glyceraldehyde-3-phosphate, producing xylulose-5-phosphate and ribose-5-phosphate (By similarity).
  Evidence for the pathway: curator inference

Sub-pathway: D-ribulose 5-phosphate from D-glucose 6-phosphate (oxidative stage)
Step 3 of 3: 6-phosphogluconate dehydrogenase, decarboxylating, gene DOR14, UniProt O13287, EC 1.1.1.44
  6-phospho-D-gluconate + NADP(+) = D-ribulose 5-phosphate + CO2 + NADPH [RHEA:10116]
  Function: Catalyzes the oxidative decarboxylation of 6-phosphogluconate to ribulose 5-phosphate and CO(2), with concomitant reduction of NADP to NADPH.

Pathway: pentose phosphate pathway (carbohydrate degradation) in Candida albicans (Yeast).
